Text mining of the figure suggests these Homo sapiens genes: WNT1, WNT5A, WNT6, WNT7A, WNT8A, WNT8B, WNT10B, WNT2B, WNT16, WNT2, WNT3, WNT7B, WNT11, WNT9A, WNT9B, WNT4, WNT10A, WNT5B, WNT3A, ARHGAP1, CTNNB1

Caption: Schematic representation of integrative model for Wnt/β-catenin and RhoA-ROCK pathways. Inputs are represented by species able to activate/inactivate the two pathways (Wnt and Wnt5b for canonical and noncanonical Wnt signaling, and RhoGEF and RhoGAP for the RhoA-Rho-associated protein kinase (ROCK) signaling, respectively). Different combinations of inputs will have different effects on PPARγ expression.
Paper: Deciphering the Role of Wnt and Rho Signaling Pathway in iPSC-Derived ARVC Cardiomyocytes by In Silico Mathematical Modeling. Elvira Immacolata Parrotta, et al. Int J Mol Sci. 2021 Feb;22(4):2004. PMC7923182, F5
Pathway figure: Integrative model for Wnt/Beta-catenin and RhoA-ROCK pathways
